# PsrA regulon

Organism: Burkholderia glumae BGR1
Source: RegPrecise 3
Regulator type: Transcription factor
Regulation mode: repressor
Size: 7 genes in 2 operons
Method: comparative genomics reconstruction; positions are relative to the first gene's start codon

Regulated operons:
- fabH-fabD-fabG-acpP-fabF. Site: CATCAAACGCGGGTATGATG at -178 (score 5.7). Genes: fabH (bglu_1g09510): 3-oxoacyl-[acyl-carrier-protein] synthase, KASIII (EC 2.3.1.41); fabD (bglu_1g09520): Malonyl CoA-acyl carrier protein transacylase (EC 2.3.1.39); fabG (bglu_1g09530): 3-oxoacyl-[acyl-carrier protein] reductase (EC 1.1.1.100); acpP (bglu_1g09540): Acyl carrier protein; fabF (bglu_1g09550): 3-oxoacyl-[acyl-carrier-protein] synthase, KASII (EC 2.3.1.41).
- psrA-fadD. Site: ATAAAAACGCTTGTTTCAAT at -72 (score 5.3). Genes: psrA (bglu_1g19670): Transcriptional regulator for fatty acid degradation PsrA, TetR family; fadD (bglu_1g19680): Long-chain-fatty-acid--CoA ligase (EC 6.2.1.3).

Biological process: Fatty acid degradation
Effector: Oleate
Regulator family: TetR
Regulator locus tag: bglu_1g19670
Regulog: PsrA - Burkholderia
